Regulon: HexR1 regulon
Organism: Pseudomonas aeruginosa PAO1
Source: RegPrecise 3
Regulator type: Transcription factor
Regulation mode: repressor (activator)
Size: 5 genes in 4 operons
Method: comparative genomics reconstruction; positions are relative to the first gene's start codon
Biological process: Central carbohydrate metabolism
Effector: 2-keto-3-deoxy-6-phosphogluconate
Regulator family: RpiR
Regulator locus tag: PA5438
Regulog: HexR1 - Pseudomonadaceae

Regulated operons:
- zwf. Site: TTGTAGTTATACTACAA at -57 (score 6.4). Genes: zwf (PA5439): Glucose-6-phosphate 1-dehydrogenase (EC 1.1.1.49).
- aceE-aceF. Sites: ATGTAGTTTTACTACTA at -181 (score 5.7); CTGTAGTAAAACTACAA at -129 (score 6.2). Genes: aceE (PA5015): Pyruvate dehydrogenase E1 component (EC 1.2.4.1); aceF (PA5016): Dihydrolipoamide acetyltransferase component of pyruvate dehydrogenase complex (EC 2.3.1.12).
- hexR1. Site: TTGTAGTATAACTACAA at -45 (score 6.4). Genes: hexR1 (PA5438): Central carbohydrate metabolism transcription regulator HexR, RpiR family.
- aldE. Site: ATGTAGTAAAACTACAC at -67 (score 6). Genes: aldE (PA3185): Aldose 1-epimerase.
